Organism: Homo sapiens

Ligands in cell-cell communication lists:
Sphingosine 1-phosphate: listed by MEBOCOST, MetaLinksDB; metabolite receptor; metabolite activation
(-)-Morphine: listed by MetaLinksDB; metabolite binding; score 382
2-Arachidonyl Glycerol ether: listed by MetaLinksDB; metabolite binding; score 205
Acetaldehyde: listed by MetaLinksDB; metabolite binding; score 322
Adenosine: listed by MetaLinksDB; metabolite binding; score 237
Alfentanil: listed by MetaLinksDB; metabolite binding; score 273
Amitriptyline: listed by MetaLinksDB; metabolite binding; score 286
Amoxapine: listed by MetaLinksDB; metabolite binding; score 214
Amphetamine: listed by MetaLinksDB; metabolite binding; score 275
Anandamide: listed by MetaLinksDB; metabolite binding; score 211
Carvedilol: listed by MetaLinksDB; metabolite binding; score 274
Chlorpromazine: listed by MetaLinksDB; metabolite binding; score 267
Ciprofloxacin: listed by MetaLinksDB; metabolite binding; score 282
Clenbuterol: listed by MetaLinksDB; metabolite binding; score 276
Cyclohexylamine: listed by MetaLinksDB; metabolite binding; score 307
D-Mannose: listed by MetaLinksDB; metabolite binding; score 322
Desipramine: listed by MetaLinksDB; metabolite binding; score 280
Dopamine: listed by MetaLinksDB; metabolite binding; score 274
Glycine: listed by MetaLinksDB; metabolite binding; score 283
Histamine: listed by MetaLinksDB; metabolite binding; score 374; metabolite activation
Norepinephrine: listed by MetaLinksDB; metabolite binding; score 249
Nortriptyline: listed by MetaLinksDB; metabolite binding; score 286
Oxymetazoline: listed by MetaLinksDB; metabolite binding; score 270
PA(16:0/16:0): listed by MetaLinksDB; metabolite binding; score 322
PE(16:0/16:0): listed by MetaLinksDB; metabolite binding; score 322
Palmitic acid: listed by MetaLinksDB; metabolite binding; score 467; metabolite activation
Polyoxyethylene 40 monostearate: listed by MetaLinksDB; metabolite binding; score 287
Prazosin: listed by MetaLinksDB; metabolite binding; score 366
Prostaglandin E1: listed by MetaLinksDB; metabolite binding; score 271
Prostaglandin E2: listed by MetaLinksDB; metabolite binding; score 309
Retinal: listed by MetaLinksDB; metabolite binding; score 322
Serotonin: listed by MetaLinksDB; metabolite binding; score 310
Tamsulosin: listed by MetaLinksDB; metabolite binding; score 325
Thioproperazine: listed by MetaLinksDB; metabolite binding; score 275
Thymidine: listed by MetaLinksDB; metabolite binding; score 205
Trazodone: listed by MetaLinksDB; metabolite binding; score 209
Trehalose: listed by MetaLinksDB; metabolite binding; score 322
Valsartan: listed by MetaLinksDB; metabolite binding; score 417; metabolite activation
beta-Ionone: listed by MetaLinksDB; metabolite binding; score 322

Receptor: GPR12
Protein name: G protein-coupled receptor 12